Reaction: 5-L-Glutamyl-D-glutamyl-peptide + NH4(+) = L-glutamine + N(5)-D-glutamino group
Not balanced or not checked.
Compounds:
- 5-L-Glutamyl-D-glutamyl-peptide (MNXM10324; chebi:80660), C10H16N3O6*, charge 0, SMILES [*]NC(=O)CC[C@@H](NC(=O)CC[C@H](N)C(=O)O)C(=O)O
- NH4(+) (MNXM729302; chebi:28938), H4N, charge 1, SMILES [H][N+]([H])([H])[H]
- L-glutamine (MNXM37; chebi:58359), C5H10N2O3, charge 0, SMILES NC(=O)CC[C@H]([NH3+])C(=O)[O-]
- N(5)-D-glutamino group (MNXM738966; chebi:32676), C5H9N2O3*, charge 0, SMILES [*]NC(=O)CC[C@@H](N)C(=O)O

The same reaction in each source database:
- KEGG: L-Glutamine + D-Glutamyl-peptide <=> Ammonia + 5-L-Glutamyl-D-glutamyl-peptide

Names: L-glutamine:D-glutamyl-peptide 5-glutamyltransferase; D-glutamyltransferase
EC numbers: 2.3.2.1 (D-glutamyltransferase)
Source identifiers: KEGG R04011
MetaNetX MNXR148500
